Caption: Brain regions that receive SP projections and contain NK1Rs to varying degrees are shown. SP and NK1Rs have been shown to regulate the activity of brainstem and midbrain monoamine nuclei (NE neurons of LC, DA neurons of VTA, 5-HT neurons of DR), which have widespread projections to forebrain regions; some of these, relevant for addiction-related behaviors, are included in the current schematic. Some 5-HT neurons of the DR co-express SP, but target regions of this subset are not established; the projections that contain 5-HT potentially co-localized with SP are shown in gray. The amygdala (AMG) and hypothalamus (HYP), which regulate behavioral, autonomic and endocrine stress responses contain intrinsic SP circuits that modulate their output. The pathway from the prefrontal cortex (PFC) to the nucleus accumbens (NAC; core subregion) to the ventral pallidum (VP) is part of a proposed “final common pathway” for reinstatement of drug seeking (see main text). Medium spiny neurons (MSNs) of the nucleus accumbens (NAC) that project to the ventral pallidum (VP) and substantia nigra (SN) contain SP and activate NK1R and/or NK3R in these regions. These SP containing GABAergic projections are shown in red. Not shown is the habenula, an NK1R containing structure recently postulated to mediate important anti-reward processes; a role of SP and NK1R in these has not yet been evaluated.
Paper: Stress related neuropeptides and addictive behaviors: Beyond the usual suspects. Jesse R. Schank, et al. Neuron. ;76(1):192-208. PMC3495179, F2
Pathway figure: Stress related neuropeptides and addictive behaviors: Beyond the usual suspects
